Interconversion of 2-oxoglutarate and 2-hydroxyglutarate

Organism: Homo sapiens
Source: Reactome R-HSA-880009; GO: 2-oxoglutarate metabolic process (GO:0006103)

The two stereoisomers of 2-hydroxyglutarate are normally converted to 2-oxoglutarate in the mitochondrial matrix, and can then be metabolized by the citric acid cycle. The physiological sources of 2-hydroxyglutarate have not been established although plausible hypotheses are that it is generated by lysine breakdown or as a byproduct of delta-aminolevulinate metabolism. The stereoisomers are oxidized to 2-oxoglutarate in FAD-dependent reactions catalyzed by the enzymes D2HGDH (specific for R(-)-2-hydroxyglutarate) and L2HGDH (specific for S(-)-2-hydroxyglutarate). An inherited deficiency in either enzyme is associated with accumulation of 2-hydroxyglutarate and variable neurological symptoms. R(-)-2-hydroxyglutarate also reacts reversibly with succinate semialdehyde to form 4-hydroxybutyrate and 2-oxoglutarate, catalyzed by ADHFE1. No deficiencies of this enzyme have been found in patients with elevated 2-hydroxyglutarate levels (Struys 2006).
Evidence (PubMed): 18772396, 16601864, 19935646

Part of: Aerobic respiration and respiratory electron transport

Steps, following the curated links (steps without a link are placed after those that make their inputs):

Step 1: (S)-2-hydroxyglutarate + FAD => 2-oxoglutarate + FADH2
Reaction: (S)-2HG + FAD -> 2OG + FADH2
Compartment: mitochondrial matrix
Enzyme or catalyst: L2HGDH [mitochondrial inner membrane], (S)-2-hydroxyglutarate dehydrogenase activity (EC 1.1.99.2)
L2HDGH associated with the mitochondrial inner membrane catalyzes the FAD-dependent reaction of (S)-2-hydroxyglutarate to form 2-oxoglutarate (Rzem et al. 2006). L2HDGH mutations are associated with high levels of (S)-2-hydroxyglutarate in vivo and variable neurological symptoms (Rzem et al. 2004; Topcu et al. 2004).
Where:
  (S)-2HG = (S)-2-hydroxyglutarate(2-)
  2OG = 2-oxoglutarate(2-)
Evidence (PubMed): 15385440, 16005139, 15548604
Followed by: step 2

Step 2: 2-oxoglutarate + 4-hydroxybutyrate <=> (R)-2-hydroxyglutarate + succinate semialdehyde
Reaction: HBUT + 2OG -> 2HG + SUCCSA
Compartment: mitochondrial matrix
Enzyme or catalyst: ADHFE1(1-?), hydroxyacid-oxoacid transhydrogenase activity (EC 1.1.99.24)
ADHFE1 catalyzes the reversible reaction of 2-oxoglutarate and 4-hydroxybutyrate to form (R)-2-hydroxyglutarate and succinate semialdehyde (Struys et al. 2005). The localization of human ADHFE1 to the mitochondrial matrix is inferred from the location determined experimentally for its rat homolog (Kaufman et al. 1988).
Where:
  HBUT = 4-hydroxybutyrate
  2HG = (R)-2-hydroxyglutarate(2-)
  SUCCSA = 4-oxobutanoate
Evidence (PubMed): 3182820, 16435184

Step 3: (R)-2-hydroxyglutarate + FAD => 2-oxoglutarate + FADH2
Reaction: 2HG + FAD -> 2OG + FADH2
Compartment: mitochondrial matrix
Enzyme or catalyst: D2HGDH, (R)-2-hydroxyglutarate dehydrogenase activity (EC 1.1.99.39)
Activated by: Mn2+ | Zn2+ | Co2+
D2HDGH associated with the mitochondrial inner membrane catalyzes the FAD-dependent reaction of (R)-2-hydroxyglutarate to form 2-oxoglutarate (Achouri et al. 2004). D2HDGH mutations are associated with high levels of (R)-2-hydroxyglutarate in vivo and variable neurological symptoms (Struys et al. 2005; Wanders and Mooyer 1995)).
Where:
  Co2+ = cobalt atom
Evidence (PubMed): 15070399, 7564244, 16435184

Step 4: (R)-2-hydroxyglutarate + succinate semialdehyde <=> 2-oxoglutarate + 4-hydroxybutyrate
Reaction: 2HG + SUCCSA -> HBUT + 2OG
Compartment: mitochondrial matrix
Enzyme or catalyst: ADHFE1(1-?), hydroxyacid-oxoacid transhydrogenase activity (EC 1.1.99.24)
ADHFE1 catalyzes the reversible reaction of (R)-2-hydroxyglutarate and succinate semialdehyde to form 2-oxoglutarate and 4-hydroxybutyrate (Struys et al. 2005). The localization of human ADHFE1 to the mitochondrial matrix is inferred from the location determined experimentally for its rat homolog (Kaufman et al. 1988).
Evidence (PubMed): 3182820, 16435184
Follows, from another pathway: Conversion of GABA to Succinate Semialdehyde (in Degradation of GABA)

Participating genes (3): ADHFE1, D2HGDH, L2HGDH